References for The Polyoma Virus SV40 ER Penetration Channel (VPEC) Family (TC 1.P.1)

Inoue, T. and B. Tsai. (2017). Regulated Erlin-dependent release of the B12 transmembrane J-protein promotes ER membrane penetration of a non-enveloped virus. PLoS Pathog 13: e1006439. [Epub: Ahead of Print]
Ravindran, M.S., M.F. Engelke, K.J. Verhey, and B. Tsai. (2017). Exploiting the kinesin-1 molecular motor to generate a virus membrane penetration site. Nat Commun 8: 15496.